Hydrogen sulfide biosynthesis in Aspergillus clavatus (strain ATCC 1007 / CBS 513.65 / DSM 816 / NCTC 3887 / NRRL 1 / QM 1276 / 107)

Class: Sulfur metabolism

Sub-pathway: sulfite from sulfate
Step 1 of 3: Sulfate adenylyltransferase, gene met3, UniProt A1CJC1, EC 2.7.7.4
  sulfate + ATP + H(+) = adenosine 5'-phosphosulfate + diphosphate [RHEA:18133]
  Regulation: Allosterically inhibited by 3'-phosphoadenosine 5'-phosphosulfate (PAPS).
  Location: Cytoplasm
  Function: Catalyzes the first intracellular reaction of sulfate assimilation, forming adenosine-5'-phosphosulfate (APS) from inorganic sulfate and ATP. Plays an important role in sulfate activation as a component of the biosynthesis pathway of sulfur-containing amino acids.
  Evidence for the pathway: by sequence model
